bisphenol A
Bombina orientalis, Comparative Toxicogenomics Database, MeSH C006780

Bisphenol A results in decreased activity of protein:
- CYP19A1 (PMID 20377353)
